(16S)-16-methyl-9,11,15,17,21-pentahydroxytricos-2,4,6,12-tetraenoyl-[SpnE polyketide synthase] (cpd48433) in ModelSEED biochemistry

formula C38H64N3O14PR2S, charge 0; SMILES *[NH2+][C@@H](COP(=O)([O-])OCC(C)(C)[C@@H](O)C(=O)NCCC(=O)NCCSC(=O)/C=C/C=C/C=C/CC(O)CC(O)/C=C/CC(O)[C@@H](C)C(O)CCCC(O)CC)C(*)=O

MetaCyc 16-Methyl-pentahydroxytricos-2-4-6-12-tetraenoyl-SpnE

Formed in:
- NADPH + 2 H+ + Malonyl-CoA + (14S)-14-methyl-7,9,13,15,19-pentahydroxyuncos-2,4,10-trienoyl-[SpnE polyketide synthase] <=> H2O + NADP + CoA + CO2 + (16S)-16-methyl-9,11,15,17,21-pentahydroxytricos-2,4,6,12-tetraenoyl-[SpnE polyketide synthase] (rxn57406)
Consumed in:
- (16S)-16-methyl-9,11,15,17,21-pentahydroxytricos-2,4,6,12-tetraenoyl-[SpnE polyketide synthase] <=> (3E,5E,7E,10R,12R,13E,16R,17R,18S,22S)-22-ethyl-10,12,16,18-tetrahydroxy-17-methyl-1-oxacyclodocosa-3,5,7,13-tetraen-2-one + a holo [SpnE polyketide synthase] (rxn57688)